EC 3.4.21.48: cerevisin

Reaction catalysed:
- Hydrolysis of proteins with broad specificity, and of Bz-Arg-OEt > Ac-Tyr-OEt. Does not hydrolyze peptide amides
Other names: proteinase yscB; yeast proteinase B
Comments:
- Contains a Cys residue near the active site His, and is inhibited by mercurials.
- Proteinase ycaB is a similar enzyme from the yeast Candida albicans.
- Belongs to peptidase family S8.
- Formerly EC 3.4.22.9.
Class: Hydrolases (EC 3.-.-.-) > Acting on peptide bonds (peptidases) (EC 3.4.-.-) > Serine endopeptidases (EC 3.4.21.-)

Swiss-Prot proteins (1 in 1 organisms):
- Saccharomyces cerevisiae (strain ATCC 204508 / S288c) (Baker's yeast): PRB1 (P09232)
